One subsystem of OptFlux repository model iTZ479, a genome-scale metabolic model of Thermotoga maritima MSB8: 4 reactions and 7 genes.

reaction | equation | compartment | EC | gene rule | PMID
aspartate transaminase | 2-Oxoglutarate + L-Aspartate <=> L-Glutamate + Oxaloacetate | cytoplasm | 2.6.1.1 | TM_1698 or TM_1255 | -
glutamine synthetase | ATP + L-Glutamate + Ammonium => ADP + L-Glutamine + H+ + Phosphate | cytoplasm | 6.3.1.2 | TM_0943 | -
glutamate synthase (NADPH) | 2-Oxoglutarate + L-Glutamine + H+ + NADPH => 2 L-Glutamate + NADP+ | cytoplasm | 1.4.1.13 | TM_0397 and (TM_1217 or TM_1640) | -
glutamate dehydrogenase (NAD) | L-Glutamate + H2O + NAD+ <=> 2-Oxoglutarate + H+ + NADH + Ammonium | cytoplasm | - | TM_1015 | -

Genes: TM_1698, TM_1255, TM_0943, TM_1015, TM_0397, TM_1217, TM_1640

Subsystem: Glutamate Metabolism